MNXR180731: acyl-CoA: diacylglycerol acyltransferase (18:1(9Z))

Reaction: (9Z)-octadecenoyl-CoA + 1,2-Diacyl-sn-glycerol (1,2-di-(9Z)-octadecenoyl, 18:1(9Z)/18:1(9Z)) = Triacylglycerol (18:1(9Z)/18:1(9Z)/18:1(9Z)) + CoA
Not balanced or not checked.

The same reaction in each source database:
- ModelSEED rxn34838 (acyl-CoA: diacylglycerol acyltransferase (18:1(9Z)); R_ACOADAGAT1819Z1819Z1819Z): Oleoyl-CoA + 1,2-Diacyl-sn-glycerol (1,2-di-(9Z)-octadecenoyl, 18:1(9Z)/18:1(9Z)) = CoA + Triacylglycerol (18:1(9Z)/18:1(9Z)/18:1(9Z))
